Pathway figure: Bioinformatics Modelling and Metabolic Engineering of the Branched Chain Amino Acid Pathway for Specific Production of Mycosubtilin Isoforms in Bacillus subtilis
Paper: Bioinformatics Modelling and Metabolic Engineering of the Branched Chain Amino Acid Pathway for Specific Production of Mycosubtilin Isoforms in Bacillus subtilis. Jean-Sébastien Guez, et al. Metabolites. 2022 Feb;12(2):107. PMC8877110, F5

Caption: New improved model of branched chain amino acid metabolic pathway developed for the overproduction of mycosubtilin anteiso-C17. Constraint was applied on the overproduction of anteiso-branched chain fatty acid (anteiso-C15 + anteiso-C17 = ↑) and change predictions were visualized. Modelling language and semantics were first described by Coutte et al. (2015) [], and improvements for this work are described in the paragraph 4.4 of the Materials and Methods section. This figure semantic description was extracted from Coutte et al. (2015) [] for better understanding of this figure. Reaction networks in our modeling language are represented as graphs similar to Petri nets. The concrete syntax of our reaction networks is based on XML, from which the graphs are computed. The XML representation is also the input for the prediction algorithm. These graphs contain two kinds of nodes: round nodes for representing its species and boxed nodes for representing its reactions. More precisely, any species S is represented by a round node and any reaction with name r by a boxed node . Solid edges either link a reactant to its reaction or a reaction to one of its products . There are three kinds of dashed edges, which start at the three kinds of modifiers. An accelerator edge links an accelerator to a reaction , an activator edge links an activator to a reaction , and an inhibitor edge links an inhibitor to a reaction . An input edge points from the context to an inflow species S, while an outflow edge points from an outflow species S to the context. For convenience, we introduced the last kind of edges as a shortcut for a product that is degraded by a hidden reaction, i.e., as a shortcut for . Species nodes with three different colors were used, which indicate their biological roles. Yellow indicates metabolites (such as ) and blue indicates proteins (such as ). There is a third color for “artificial species” that serves to modulate regulation, such as the promoter of the ilv-leu operon . Reactions that are potential candidates for knockouts or overexpression will be annotated in orange. Dark orange indicates candidates that were selected by our knockout prediction, while light orange indicates candidates that were not. Genes knockout predictions are represented by ⇓ and gene overexpression by ↑.
